# glycerophosphodiester phosphodiesterase
EC 3.1.4.46
Class: Hydrolases > Acting on ester bonds > Phosphoric-diester hydrolases
Systematic name: glycerophosphodiester glycerophosphohydrolase
Also called: gene hpd protein; glycerophosphoryl diester phosphodiesterase; IgD-binding protein D

Reaction:
  a glycerophosphodiester + H2O = an alcohol + sn-glycerol 3-phosphate

Reactions in KEGG:
  sn-Glycero-3-phosphoethanolamine + H2O <=> Ethanolamine + sn-Glycerol 3-phosphate (R01470)
  sn-Glycero-3-phosphocholine + H2O <=> Choline + sn-Glycerol 3-phosphate (R01030)
  Glycerophosphodiester + H2O <=> Alcohol + sn-Glycerol 3-phosphate (R00857)

Substrates:
  glycerophosphodiester; H2O

Products:
  alcohol; sn-glycerol 3-phosphate

Pathways:
  Glycerophospholipid metabolism (map00564)

Comment:
  Broad specificity for glycerophosphodiesters; glycerophosphocholine, glycerophosphoethanolamine, glycerophosphoglycerol and bis(glycerophospho)-glycerol are hydrolysed.

Orthologs:
  glycerophosphodiester phosphodiesterase (GDE1, K18696): budding yeast GDE1; Arabidopsis SRG3, GDPD2, GDPD3
  glycerophosphoryl diester phosphodiesterase (glpQ, ugpQ, K01126): Arabidopsis GDPD5, GDPD6; E. coli glpQ, ugpQ

History:
  EC 3.1.4.46 created 1986

References:
  Larson TJ et al. Periplasmic glycerophosphodiester phosphodiesterase of Escherichia coli, a new enzyme of the glp regulon. J Biol Chem 258:5428-32 (1983) PMID:6304089
